RHEA:28951: L-arabinose(in) + H(+)(in) = L-arabinose(out) + H(+)(out)

Participants:
- L-arabinose [L-arabinopyranose] (inside): CHEBI:17535; formula C5H10O5, charge 0; SMILES OC1OC[C@H](O)[C@H](O)[C@H]1O
- H(+) [hydron] (inside): CHEBI:15378; formula H, charge 1; SMILES [H+]
- L-arabinose [L-arabinopyranose] (outside): CHEBI:17535; formula C5H10O5, charge 0; SMILES OC1OC[C@H](O)[C@H](O)[C@H]1O
- H(+) [hydron] (outside): CHEBI:15378; formula H, charge 1; SMILES [H+]
Reaction SMILES (left to right): OC1OC[C@H](O)[C@H](O)[C@H]1O.[H+]>>OC1OC[C@H](O)[C@H](O)[C@H]1O.[H+]
Status: approved, transport across a membrane, chemically balanced.
Cross-references: EcoCyc TRANS-RXN-10; MetaCyc TRANS-RXN-10

Enzymes curated in Swiss-Prot (4 proteins, 4 organisms):
- Escherichia coli (strain K12): araE, Arabinose-proton symporter (P0AE24; physiological direction right-to-left; experimental; PMID:2836407, PMID:6282256)
- Bacillus subtilis (strain 168): araE, Arabinose-proton symporter (P96710; physiological direction right-to-left; curator inference; PMID:9401028)
- Escherichia coli O157:H7: araE, Arabinose-proton symporter (P0AE25; physiological direction right-to-left; by similarity)
- Klebsiella oxytoca: araE, Arabinose-proton symporter (P45598; physiological direction right-to-left; curator inference; PMID:7665532)

Literature: PMID:6282256
